MNXR150244: R08393

Reaction: (2E)-geranyl diphosphate (MNXM100) = nerol (MNXM740317)
Not balanced or not checked.

The same reaction in each source database:
- KEGG R08393: Geranyl diphosphate <=> Nerol
- ModelSEED rxn11903 (R08393): Geranyldiphosphate = Nerol
